MNXR163116: Active Transport of Tetradecenoate (N-C14:1)

Reaction: (9E)-tetradecenoic acid (MNXM1364443) [side 1] + H(+) (MNXM1) [side 2] + ADP (MNXM40333) [side 2] + phosphate (MNXM9) [side 2] = (9E)-tetradecenoic acid (MNXM1364443) [side 2] + ATP (MNXM3) [side 2] + H2O (WATER) [side 2]
Mass and charge balanced. Transport between compartments.
Compounds:
- (9E)-tetradecenoic acid (MNXM1364443; chebi:131381), C14H26O2, charge 0, SMILES CCCC/C=C/CCCCCCCC(=O)O
- H(+) (MNXM1; mnx:PROTON), H, charge 1, SMILES [H+]
- ADP (MNXM40333; chebi:456216), C10H12N5O10P2, charge -3, SMILES NC1=NC=NC2=C1N=CN2[C@@H]1O[C@H](COP(=O)([O-])OP(=O)([O-])[O-])[C@@H](O)[C@H]1O
- phosphate (MNXM9; chebi:43474), HO4P, charge -2, SMILES [H]OP(=O)([O-])[O-]
- ATP (MNXM3; chebi:30616), C10H12N5O13P3, charge -4, SMILES NC1=NC=NC2=C1N=CN2[C@@H]1O[C@H](COP(=O)([O-])OP(=O)([O-])OP(=O)([O-])[O-])[C@@H](O)[C@H]1O
- H2O (WATER; mnx:WATER), H2O, charge 0, SMILES [H]O[H]

The same reaction in each source database:
- BiGG TTDCEAATP (Active Transport of Tetradecenoate (N-C14:1)): ADP C10H12N5O10P2 [cytosol] + H+ [cytosol] + Phosphate [cytosol] + Tetradecenoate (n-C14:1) [extracellular] = ATP C10H12N5O13P3 [cytosol] + H2O H2O [cytosol] + Tetradecenoate (n-C14:1) [cytosol]
- VMH TTDCEAATP: Water [cytosol] + ATP [cytosol] + tetradecenoate (n-C14:1) [cytosol] => h [cytosol] + ADP [cytosol] + hydrogenphosphate [cytosol] + tetradecenoate (n-C14:1) [extracellular]
